Pathway: glutathione biosynthesis
Organism: Saccharomyces cerevisiae (strain ATCC 204508 / S288c) (Baker's yeast)

Class: Sulfur metabolism

Sub-pathway: glutathione from L-cysteine and L-glutamate
Step 1 of 2: Glutamate--cysteine ligase, gene GSH1 (YJL101C), UniProt P32477, EC 6.3.2.2
  L-cysteine + L-glutamate + ATP => gamma-L-glutamyl-L-cysteine + ADP + phosphate + H(+) [RHEA:13285] PMID:1687097
  Regulation: Feedback inhibition by glutathione.
  Evidence for the pathway: curator inference (PMID:1687097)
Step 2 of 2: Glutathione synthetase GSH2, gene GSH2 (YOL049W), UniProt Q08220, EC 6.3.2.3
  gamma-L-glutamyl-L-cysteine + glycine + ATP => glutathione + ADP + phosphate + H(+) [RHEA:13557] PMID:9512666
  Cofactors: Mg(2+)
